Organism: Shigella sonnei (strain Ss046)

Sub-pathway: D-xylulose 5-phosphate from L-arabinose (bacterial route)
Step 1 of 3: L-arabinose isomerase, gene araA (SSON_0068), UniProt Q3Z5U9, EC 5.3.1.4
  beta-L-arabinopyranose = L-ribulose [RHEA:14821]
  Cofactors: Mn(2+)
  Evidence for the pathway: by sequence model
Step 2 of 3: Ribulokinase, gene araB (SSON_0069), UniProt Q3Z5U8, EC 2.7.1.16
  D-ribulose + ATP = D-ribulose 5-phosphate + ADP + H(+) [RHEA:17601]
  L-ribulose + ATP = L-ribulose 5-phosphate + ADP + H(+) [RHEA:22072]
  Evidence for the pathway: by sequence model

Pathway: L-arabinose degradation via L-ribulose (carbohydrate degradation) in Shigella sonnei (strain Ss046).
